Pathway: L-homocysteine biosynthesis
Organism: Sphingopyxis alaskensis (strain DSM 13593 / LMG 18877 / RB2256) (Sphingomonas alaskensis)

Class: Amino-acid biosynthesis

Sub-pathway: L-homocysteine from S-adenosyl-L-homocysteine
Step 1 of 1: Adenosylhomocysteinase, gene ahcY (Sala_0163), UniProt Q1GWT5, EC 3.13.2.1
  S-adenosyl-L-homocysteine + H2O = L-homocysteine + adenosine [RHEA:21708]
  Cofactors: NAD(+)
  Location: Cytoplasm
  Evidence for the pathway: by sequence model
